SPCS1 (Homo sapiens): relations recorded in Recon X
The pairs below are inferred automatically from reactions and complexes. Any citations are for those, not for the pair itself.

SPCS1 controls consumption of Protein N6,N6,N6-trimethyl-L-lysine.
SPCS1 controls production of N(6),N(6),N(6)-trimethyl-L-lysine.
SPCS1 is in a complex with SEC11A [PMID 14681455, 34388369]; SEC11C [PMID 14681455, 34388369]; SPCS2 [PMID 14681455, 34388369]; SPCS3 [PMID 14681455, 34388369].